MAP2K1: innate immunity interactions
Curated in InnateDB. Organism: Homo sapiens.

- BRAF interacts with MAP2K1 (physical association). gst pull down, PMID 15485920; two hybrid, PMID 8621729; enzymatic study, PMID 20212043; enzymatic study, PMID 16810323; anti bait coimmunoprecipitation, PMID 23934108
- Complex of 3 interactors (physical association). anti tag coimmunoprecipitation, embryonic kidney cell line, PMID 18332145
- Complex of 4 interactors (physical association). anti tag coimmunoprecipitation, embryonic kidney cell line, PMID 18332145
- Complex of 4 interactors (physical association). anti tag coimmunoprecipitation, fibroblast, kidney, PMID 11226259
- MAP2K1 interacts with EGR1 (physical association; MAP2K1 dna). chromatin immunoprecipitation assay, prostate cancer cell line, PMID 19032775
- MAP2K1 interacts with MAP3K1 (physical association). anti tag coimmunoprecipitation, PMID 17110930; anti bait coimmunoprecipitation, embryonic kidney cell line, PMID 10969079; affinity chromatography technology, PMID 10969079; affinity chromatography technology, PMID 14500727
- MAP2K1 physically interacts with KSR2 (physical interaction). anti tag coimmunoprecipitation, kidney cell line, PMID 12975377
- MAP2K1 physically interacts with Ksr1 (physical interaction). anti bait coimmunoprecipitation, embryonic kidney cell line, PMID 11741955; two hybrid, PMID 10409742
- MAPK3 interacts with MAP2K1 (physical association). pull down, PMID 11134045; anti tag coimmunoprecipitation, PMID 19197339; affinity chromatography technology, PMID 9733512; affinity chromatography technology, PMID 10748187; affinity chromatography technology, PMID 19058874
- MIR497HG interacts with MAP2K1 (transcriptional regulation; MIR497HG rna, MAP2K1 rna). enzymatic study, epithelial cell, cervical cancer cell line, PMID 23092882
- Phosphorylation of MAP2K1 by MAP3K1 (phosphorylation; MAP3K1 as enzyme, MAP2K1 as enzyme target). in-gel kinase assay, kidney cell line, PMID 12456688
- Phosphorylation of MAP2K1 by PAK1 (phosphorylation; PAK1 as enzyme, MAP2K1 as enzyme target). protein kinase assay, PMID 9351825